GOT2: innate immunity interactions
Curated in InnateDB. Organism: Homo sapiens.

- GOT2 interacts with CDK2 (physical association). coimmunoprecipitation, embryonic stem cell line, PMID 21319273; affinity chromatography technology, PMID 21319273